Chloroquine
Felis catus, Comparative Toxicogenomics Database, MeSH D002738

Effects on cell and tissue processes:
- [[Chloroquine results in increased negative regulation of inflammatory response] which results in increased negative regulation of interleukin-1 beta production] which results in decreased secretion of IL1B protein, in Monocytes (PMID 23648708)
- [[Chloroquine results in increased negative regulation of inflammatory response] which results in increased negative regulation of interleukin-6 production] which results in decreased secretion of IL6 protein, in Monocytes (PMID 23648708)
- [[Chloroquine results in increased negative regulation of inflammatory response] which results in increased negative regulation of tumor necrosis factor production] which results in decreased secretion of TNF protein, in Monocytes (PMID 23648708)
- Chloroquine results in decreased viral life cycle, in Monocytes (PMID 23648708)
